Organism: Homo sapiens
Source: DisGeNet, disease

Members (59):
1. AFP, ALAS2, APOA4, APOC2, ATP7A, ATP7B, BAK1, BBC3, BCL2, BCL2L1, CCND1, CCNDBP1, CD63, CDH1, CP, CTNNB1, CXCL9, CYP1A2, CYP2E1, ENO2, F12, FOXM1, GJB1, GLUL, GRP, GSTP1, HGF, HRAS, IL6, JAK2, KDR, KRAS, MAPK1, MAPK3, MET, MFGE8, MPEG1, MYC, NR1I3, PML, PPAT, PRDX1, RB1, RGN, RRAS2, SLC31A1, SOCS1, SOX4, SPP1, SQLE
2. STAT3, TEK, TGFA, TGFB1, TK1, TNF, TNFRSF10B, TP53, TSC22D1

Category: Hepatoma, Morris